Relations of Homo sapiens MSL3 in Comparative Toxicogenomics Database, through Pathway Commons
This database curates links between chemicals and genes. Its gene-to-gene pairs are inferred by rule, often only because both genes are linked to the same chemical, so the cited papers may not show a direct effect.

MSL3 has its expression controlled by NOG [PMID 27188386].
MSL3 is affected by 2-methylcholine [PMID 21179406]; CGP 52608 [PMID 28238834]; FR900359 [PMID 37730182]; acrolein [PMID 32699268]; all-trans-retinoic acid [PMID 33167477]; alpha-pinene [PMID 32699268]; aristolochic acid A [PMID 33212167]; benzo[a]pyrene [PMID 27901495]; caffeine [PMID 35688186]; crocidolite asbestos [PMID 29279043, 29523930]; dorsomorphin [PMID 27188386]; doxorubicin [PMID 29803840]; entinostat [PMID 26272509, 27188386]; gallic acid [PMID 34408198]; gold molecular entity [PMID 34973136]; hexadecanoic acid [PMID 28073184]; hydrogen peroxide [PMID 21179406]; lead(0) [PMID 19921347]; methylarsonous acid [PMID 23487506]; ozone [PMID 32699268]; phenylmercury acetate [PMID 26272509, 27188386]; trichostatin A [PMID 26272509, 27188386]; valproic acid [PMID 23179753, 24383497, 24935251, 25979313, 26272509, 27188386 and 2 more]; volatile organic compound [PMID 32699268].
MSL3 is in a complex with RORA.